Reaction: L-threonyl-[protein] (MNXM1090235) + UDP-N-acetyl-alpha-D-galactosamine (MNXM1100890) = a 3-O-[N-acetyl-alpha-D-galactosaminyl]-L-threonyl-[protein] (MNXM1090347) + UDP (MNXM1102128)
Not balanced or not checked.

The same reaction in each source database:
- Rhea: L-threonyl-[protein] + UDP-N-acetyl-alpha-D-galactosamine = a 3-O-[N-acetyl-alpha-D-galactosaminyl]-L-threonyl-[protein] + UDP + H(+)

Names: polypeptide N-acetylgalactosaminyltransferase
EC numbers: 2.4.1.41 (polypeptide N-acetylgalactosaminyltransferase)
Source identifiers: Rhea 52424
MetaNetX MNXR169863
